A drug group

Class
  Cardiovascular agent
  DG01456  Adrenergic receptor agonist
  DG01450  alpha-Adrenergic receptor agonist
  DG01448  alpha1-Adrenergic receptor agonist

The drug group described above: Dapiprazole
KEGG drug group DG01140

Members
  D07775  Dapiprazole (INN)
  D03648  Dapiprazole hydrochloride (USAN)  <US>

Comment
  ATC code: S01EX02
